Organism: Buchnera aphidicola subsp. Rhopalosiphum maidis

Sub-pathway: L-tryptophan from chorismate
Step 1 of 5: Anthranilate synthase component 1, gene trpE, UniProt Q44689, EC 4.1.3.27
  chorismate + L-glutamine = anthranilate + pyruvate + L-glutamate + H(+) [RHEA:21732]
  Cofactors: Mg(2+)
  Regulation: Feedback inhibited by tryptophan.
Step 5 of 5: Tryptophan synthase beta chain, gene trpB, UniProt Q44686, EC 4.2.1.20
  (1S,2R)-1-C-(indol-3-yl)glycerol 3-phosphate + L-serine = D-glyceraldehyde 3-phosphate + L-tryptophan + H2O [RHEA:10532]
  Cofactors: pyridoxal 5'-phosphate
  Function: The beta subunit is responsible for the synthesis of L-tryptophan from indole and L-serine.

Pathway: L-tryptophan biosynthesis (amino-acid biosynthesis) in Buchnera aphidicola subsp. Rhopalosiphum maidis.
